NtrC regulon
Thiobacillus denitrificans, RegPrecise 3

Biological process: Nitrogen assimilation
Effector: Phosphorylated NtrB, signal histidine kinase
Regulator family: Fis
Regulator locus tag: Tbd_2500
Regulog: NtrC - Various betaproteobacteria
Regulator type: Transcription factor
Regulation mode: activator (repressor)
Size: 8 genes in 3 operons
Method: comparative genomics reconstruction; positions are relative to the first gene's start codon

Regulated operons:
- amtB2. Site: CGCACTTCGGCGGTGCA at -114 (score 4.3). Genes: amtB2 (Tbd_1701): Ammonium transporter.
- glnA-ntrZ-ntrB-ntrC. Sites: TGCACCAAGACGGGGCA at -220 (score 5); CGCCCTATAATGGAGCG at -188 (score 4.3). Genes: glnA (Tbd_2503): Glutamine synthetase type I (EC 6.3.1.2); ntrZ (Tbd_2502): Conserved hypothetical signal peptide protein; ntrB (Tbd_2501): Nitrogen regulation protein NR(II) (EC 2.7.3.-); ntrC (Tbd_2500): Nitrogen regulation protein NR(I), Fis family.
- nasA-nasD-nasE. Site: CGCACCAATTTGCGGCG at -138 (score 4.4). Genes: nasA (Tbd_2310): Assimilatory nitrate reductase, large subunit (EC:1.7.99.4); nasD (Tbd_2309): Nitrite reductase, large subunit (EC 1.7.1.4); nasE (Tbd_2308): Nitrite reductase, small subunit (EC 1.7.1.4).
